Pathway: L-lysine biosynthesis via DAP pathway
Organism: Clostridium botulinum (strain Alaska E43 / Type E3)

Class: Amino-acid biosynthesis

Sub-pathway: (S)-tetrahydrodipicolinate from L-aspartate
Step 4 of 4: 4-hydroxy-tetrahydrodipicolinate reductase, gene dapB (CLH_2257), UniProt B2V5A9, EC 1.17.1.8
  (S)-2,3,4,5-tetrahydrodipicolinate + NAD(+) + H2O = (2S,4S)-4-hydroxy-2,3,4,5-tetrahydrodipicolinate + NADH + H(+) [RHEA:35323]
  (S)-2,3,4,5-tetrahydrodipicolinate + NADP(+) + H2O = (2S,4S)-4-hydroxy-2,3,4,5-tetrahydrodipicolinate + NADPH + H(+) [RHEA:35331]
  Location: Cytoplasm
  Function: Catalyzes the conversion of 4-hydroxy-tetrahydrodipicolinate (HTPA) to tetrahydrodipicolinate.
  Evidence for the pathway: by sequence model

Sub-pathway: LL-2,6-diaminopimelate from (S)-tetrahydrodipicolinate (acetylase route)
Step 1 of 3: 2,3,4,5-tetrahydropyridine-2,6-dicarboxylate N-acetyltransferase, gene dapH (CLH_2265), UniProt B2V5B7, EC 2.3.1.89
  (S)-2,3,4,5-tetrahydrodipicolinate + acetyl-CoA + H2O = L-2-acetamido-6-oxoheptanedioate + CoA [RHEA:13085]
  Evidence for the pathway: by sequence model
